Reaction: Anhalonidine + S-Adenosyl-L-methionine <=> Anhalonine + S-Adenosyl-L-homocysteine
KEGG reaction R08446

Equation:
Anhalonidine + S-Adenosyl-L-methionine <=> Anhalonine + S-Adenosyl-L-homocysteine

Compounds:
- S-Adenosyl-L-methionine (C00019, C15H22N6O5S)
- S-Adenosyl-L-homocysteine (C00021, C14H20N6O5S)
- Anhalonidine (C16704, C12H17NO3)
- Anhalonine (C16705, C13H19NO3)

Substrate-product pairs:
- S-Adenosyl-L-methionine / S-Adenosyl-L-homocysteine (RC00003)
- Anhalonidine / Anhalonine (RC00392)

Pathways:
- Isoquinoline alkaloid biosynthesis (map00950)

Enzymes:
- (EC 2.1.1.-)

Comment:
- S-adenosyl-L-methionine:anhalonidine O-methyltransferase
